MNXR123718: RXN66-318.c

Reaction: NAD(P) (MNXM137) + 4alpha-carboxyzymosterol (MNXM739474) = CO2 (MNXM13) + NAD(P)H (MNXM162231) + zymosterone (MNXM733491)
Not balanced or not checked.
EC numbers: 1.1.1.170 (3beta-hydroxysteroid-4alpha-carboxylate 3-dehydrogenase (decarboxylating))

The same reaction in each source database:
- MetaCyc RXN66-318: 4alpha-carboxy-5alpha-cholesta-8,24-dien-3beta-ol + NAD(P)+ => zymosterone + NAD(P)H + CO2
- ModelSEED rxn26959 (RXN66-318.c): 4alpha-carboxy-5alpha-cholesta-8,24-dien-3beta-ol + NAD-P-OR-NOP = CO2 + 5alpha-cholesta-8,24-dien-3-one + NADH-P-OR-NOP
- ModelSEED rxn26962 (RXN66-318.r): 4alpha-carboxy-5alpha-cholesta-8,24-dien-3beta-ol + NAD-P-OR-NOP = CO2 + 5alpha-cholesta-8,24-dien-3-one + NADH-P-OR-NOP
